Organism: Burkholderia pseudomallei (strain 668)

Sub-pathway: isopentenyl diphosphate from 1-deoxy-D-xylulose 5-phosphate
Step 1 of 6: 1-deoxy-D-xylulose 5-phosphate reductoisomerase, gene dxr (BURPS668_2431), UniProt A3NAU2, EC 1.1.1.267
  1-deoxy-D-xylulose 5-phosphate + NADPH + H(+) => 2-C-methyl-D-erythritol 4-phosphate + NADP(+) [RHEA:13717]
  Cofactors: Mg(2+), Mn(2+)
  Evidence for the pathway: by sequence model
Step 2 of 6: 2-C-methyl-D-erythritol 4-phosphate cytidylyltransferase, gene ispD (BURPS668_2358), UniProt A3NAL9, EC 2.7.7.60
  2-C-methyl-D-erythritol 4-phosphate + CTP + H(+) = 4-CDP-2-C-methyl-D-erythritol + diphosphate [RHEA:13429]
  Function: Catalyzes the formation of 4-diphosphocytidyl-2-C-methyl-D-erythritol from CTP and 2-C-methyl-D-erythritol 4-phosphate (MEP).
  Evidence for the pathway: by sequence model
Step 3 of 6: 4-diphosphocytidyl-2-C-methyl-D-erythritol kinase, gene ispE (BURPS668_0571), UniProt A3N5K2, EC 2.7.1.148
  4-CDP-2-C-methyl-D-erythritol + ATP = 4-CDP-2-C-methyl-D-erythritol 2-phosphate + ADP + H(+) [RHEA:18437]
  Function: Catalyzes the phosphorylation of the position 2 hydroxy group of 4-diphosphocytidyl-2C-methyl-D-erythritol.
  Evidence for the pathway: by sequence model
Step 4 of 6: 2-C-methyl-D-erythritol 2,4-cyclodiphosphate synthase, gene ispF (BURPS668_2357), UniProt A3NAL8, EC 4.6.1.12
  4-CDP-2-C-methyl-D-erythritol 2-phosphate = 2-C-methyl-D-erythritol 2,4-cyclic diphosphate + CMP [RHEA:23864]
  Cofactors: a divalent metal cation
  Evidence for the pathway: by sequence model
Step 5 of 6: 4-hydroxy-3-methylbut-2-en-1-yl diphosphate synthase (flavodoxin), gene ispG (BURPS668_2190), UniProt A3NA54, EC 1.17.7.3
  (2E)-4-hydroxy-3-methylbut-2-enyl diphosphate + oxidized [flavodoxin] + H2O + 2 H(+) = 2-C-methyl-D-erythritol 2,4-cyclic diphosphate + reduced [flavodoxin] [RHEA:43604]
  Cofactors: [4Fe-4S] cluster
  Evidence for the pathway: by sequence model

Pathway: isopentenyl diphosphate biosynthesis via DXP pathway (isoprenoid biosynthesis) in Burkholderia pseudomallei (strain 668).
